Ribosomal protein eL24 stimulates translation initiation and elongation
Organism: Saccharomyces cerevisiae S288C
Type: Gene Ontology causal activity model
Gene products: RPL24A, RPL24B

Activities:
1. RNA binding, enabled by RPL24A [PMID 6337137]
   occurs in: cytosolic large ribosomal subunit [PMID 11983894]
   part of: translational initiation [PMID 30407570]

2. RNA binding, enabled by RPL24A [PMID 6337137]
   occurs in: cytosolic large ribosomal subunit [PMID 11983894]
   part of: translational elongation [PMID 30407570]

3. RNA binding, enabled by RPL24B [PMID 6337137]
   occurs in: cytosolic large ribosomal subunit [PMID 11983894]
   part of: translational initiation [PMID 30407570]

4. RNA binding, enabled by RPL24B [PMID 6337137]
   occurs in: cytosolic large ribosomal subunit [PMID 11983894]
   part of: translational elongation [PMID 30407570]